Olfr57 (MGI:MGI:1333808)
Organism: Mus musculus
Type: Gene Ontology causal activity model

Annotated activities:
- Or7a41 acts causally upstream of or within G protein-coupled receptor signaling pathway [PMID 14611657]
- Or7a41 acts causally upstream of or within sensory perception of smell [PMID 14611657]
- Or7a41 has olfactory receptor activity [PMID 14611657]
Other statements:
- Or7a41 (located in membrane) [PMID 14611657]